A KEGG ortholog group

Pathways:
* Calcium signaling pathway (map04020)
* Neuroactive ligand-receptor interaction (map04080)

Functional classification:
* KEGG Orthology (KO) > Brite Hierarchies > Protein families: signaling and cellular processes > G protein-coupled receptors
* G protein-coupled receptors > Rhodopsin family > Peptide > Bombesin

Name of this ortholog: gastrin-releasing peptide receptor
KEGG ortholog K04169
Symbol: GRPR

Genes in model organisms:
* Homo sapiens (human): GRPR
* Mus musculus (house mouse): Grpr
* Rattus norvegicus (rat): Grpr
* Danio rerio (zebrafish): grpr

Cross-references:
* GO: 0004946

References:
* Corjay MH et al. Two distinct bombesin receptor subtypes are expressed and functional in human lung carcinoma cells. J Biol Chem 266:18771-9 (1991) PMID:1655761
